Organism: Homo sapiens
Source: PhosphoSitePlus regulatory sites

Modified sites with a known effect (2):
- T184 phosphorylation: GIEAVPWtADIPLKV | domain RrnaAD | function: molecular association, regulation | process: transcription, inhibited | protein binding: POLRMT (disrupted) | other binding: DNA (disrupted) | PMID 32505352
- T313 phosphorylation: NLFTKNLtPMNYNIF | domain RrnaAD | function: molecular association, regulation; protein conformation | process: transcription, inhibited | protein binding: POLRMT (disrupted) | other binding: DNA (disrupted) | PMID 32505352

Protein: TFB2M (transcription factor B2, mitochondrial)
Protein type: EC 2.1.1.-; METHYLTRANSFERASE; Methyltransferase; Transcription, coactivator/corepressor
UniProt: Q9H5Q4
